N-acetyl-beta-D-glucosamine(anhydrous)-N-acetylmuramate (cpd25965) in ModelSEED biochemistry

formula C19H29N2O12, charge -1, mass 478.0; SMILES CC(=O)N[C@H]1[C@H](O[C@H]2[C@H](O[C@H](C)C(=O)[O-])[C@@H](NC(C)=O)[C@@H]3OC[C@H]2O3)O[C@H](CO)[C@@H](O)[C@@H]1O; InChIKey MWWQKONGFKUAEK-STFZFCBQSA-M

Synonyms: N-acetyl-beta-D-glucosamine(anhydrous)-N-acetylmuramic acid; N-acetyl-beta-D-glucosamine-1,6-anhydro-N-acetyl-beta-D-muramate; glcNAc-1,6-anhMurNAc

MetaCyc CPD0-1081

Formed in:
- H2O + GlcNAc-1,6-anhMurNAc-L-Ala-gamma-D-Glu-DAP-D-Ala <=> N-acetyl-beta-D-glucosamine(anhydrous)-N-acetylmuramate + L-Ala-gamma-D-Glu-DAP-D-Ala (rxn26147, EC 3.5.1.28)
- H+ [outside] + N-acetyl-beta-D-glucosamine(anhydrous)-N-acetylmuramate [outside] <=> H+ [inside] + N-acetyl-beta-D-glucosamine(anhydrous)-N-acetylmuramate [inside] (rxn29123)
Consumed in:
- H2O + N-acetyl-beta-D-glucosamine(anhydrous)-N-acetylmuramate => N-Acetyl-beta-D-glucosamine + 1,6-Anhydro-N-acetyl-beta-muramate (rxn26149, EC 3.2.1.52)
- H2O + N-acetyl-beta-D-glucosamine(anhydrous)-N-acetylmuramate => N-Acetyl-D-glucosamine + 1,6-Anhydro-N-acetyl-beta-muramate (rxn58462)